MNXR142718: Diacylglycerol cholinephosphotransferase (yeast specific)

Reaction: 1 2 Diacylglycerol (yeast specific) + 100 CDP-choline = 100 CMP + Phosphatidylcholine (yeast specific)
Not balanced or not checked.
Compounds:
- 1 2 Diacylglycerol (yeast specific) (MNXM1012; biggM:12dgr_SC)
- CDP-choline (MNXM1103046; chebi:58779), C14H25N4O11P2, charge -1, SMILES C[N+](C)(C)CCOP(=O)([O-])OP(=O)([O-])OC[C@H]1O[C@@H](N2C=CC(N)=NC2=O)[C@H](O)[C@@H]1O
- CMP (MNXM1103302; chebi:60377), C9H12N3O8P, charge -2, SMILES NC1=NC(=O)N([C@@H]2O[C@H](COP(=O)([O-])[O-])[C@@H](O)[C@H]2O)C=C1
- Phosphatidylcholine (yeast specific) (MNXM12651; biggM:pc_SC)

The same reaction in each source database:
- BiGG DAGCPT_SC (Diacylglycerol cholinephosphotransferase (yeast specific)): CMP C9H12N3O8P + H+ + 0.01 Phosphatidylcholine  yeast specific C4040H7844N100O800P100 = 0.01 1 2 Diacylglycerol  yeast specific C3540H6644O500 + CDPcholine C14H25N4O11P2
